Organism: Arabidopsis thaliana

Receptors in cell-cell communication lists:
1. AT4G08850: listed by PlantPhoneDB; from STRING; from IntAct; from literature
2. AT4G28650: listed by PlantPhoneDB; from STRING; from IntAct; from literature
3. AT5G45840: listed by PlantPhoneDB; from STRING; from IntAct; from literature
4. PRK1 (Pollen receptor-like kinase 1): listed by PlantPhoneDB; from STRING
5. PRK3 (Pollen receptor-like kinase 3): listed by PlantPhoneDB; from STRING
6. PRK6 (Pollen receptor-like kinase 6): listed by PlantPhoneDB; from STRING; from literature
7. PXY: listed by PlantPhoneDB; from IntAct; from literature
8. ROPGEF12 (Rop guanine nucleotide exchange factor 12): listed by PlantPhoneDB; from STRING

Ligand: LURE1.2
Protein name: Protein LURE 1.2